Reaction: diphosphate:L-serine O-phosphotransferase
KEGG reaction R00584

## Equation
Diphosphate + L-Serine <=> Orthophosphate + O-Phospho-L-serine

## Compounds
* Orthophosphate (C00009, H3PO4)
* Diphosphate (C00013, H4P2O7)
* L-Serine (C00065, C3H7NO3)
* O-Phospho-L-serine (C01005, C3H8NO6P)

## Substrate-product pairs
* L-Serine / O-Phospho-L-serine (RC00017)

## Enzymes
* diphosphate---serine phosphotransferase (EC 2.7.1.80)

## Cross-references
* RHEA: 23767
